# O6a-O7a:*-C1c:C6a-C7a
KEGG reaction class RC00094 (atom-type changes at the reaction centre, the different atoms and the matched atoms)

Substrate-product pairs:
- Fatty acid / Cardiolipin
- Carboxylate / 1-Radyl-2-acyl-sn-glycero-3-phosphocholine
- Phosphatidylcholine / Linoleate
- Carboxylate / Phosphatidylcholine
- Fatty acid / 2-Acyl-sn-glycero-3-phosphoethanolamine
- Carboxylate / 1-Phosphatidyl-D-myo-inositol
- Phosphatidylcholine / (9Z,12Z,15Z)-Octadecatrienoic acid
- Acetate / 2-Acetyl-1-alkyl-sn-glycero-3-phosphocholine
- D-Alanine / O-D-Alanyl-poly(ribitol phosphate)
- Carboxylate / 2-Acyl-sn-glycero-3-phosphocholine
- Phosphatidylcholine / Arachidonate
- Fatty acid / Plasmenylcholine
- Fatty acid / 1,2-Diacyl-3-beta-D-galactosyl-sn-glycerol
- Carboxylate / Diacylglycerol
- Acetate / 1-Alkyl-2-acetyl-sn-glycerol
- Phosphatidylcholine / Fatty acid
- Carboxylate / 1,2-Diacyl-3-beta-D-galactosyl-sn-glycerol
- Fatty acid / Phosphatidylethanolamine
- Fatty acid / 1,2-Diacyl-sn-glycerol
- Fatty acid / 3-(Acyloxy)acyl group of bacterial toxin
- Carboxylate / O-1-Alk-1-enyl-2-acyl-sn-glycero-3-phosphoethanolamine
- Fumonisin B1 / Propane-1,2,3-tricarboxylate
- Fatty acid / 2-Acyl-sn-glycero-3-phosphocholine
- Fatty acid / O-Acylcarnitine
- Acetate / 5-(3,4-Diacetoxybut-1-ynyl)-2,2'-bithiophene
- D-Alanine / D-Alanyl-(R)-lactate
- (R)-3-Hydroxybutanoate / (R)-3-((R)-3-Hydroxybutanoyloxy)butanoate
- Fatty acid / 2-Acylglycerol

Reactions:
- Cardiolipin + H2O <=> Monolysocardiolipin + Fatty acid (R09038)
- 1-Radyl-2-acyl-sn-glycero-3-phosphocholine + H2O <=> 1-Organyl-2-lyso-sn-glycero-3-phosphocholine + Carboxylate (R07387)
- Phosphatidylcholine + H2O <=> 1-Acyl-sn-glycero-3-phosphocholine + Linoleate (R07064)
- Phosphatidylcholine + H2O <=> 1-Acyl-sn-glycero-3-phosphocholine + Carboxylate (R01313)
- 2-Acyl-sn-glycero-3-phosphoethanolamine + H2O <=> Fatty acid + sn-Glycero-3-phosphoethanolamine (R03417)
- 1-Phosphatidyl-D-myo-inositol + H2O <=> 1-Acylglycerophosphoinositol + Carboxylate (R03360)
- Phosphatidylcholine + H2O <=> 1-Acyl-sn-glycero-3-phosphocholine + (9Z,12Z,15Z)-Octadecatrienoic acid (R07859)
- 2-Acetyl-1-alkyl-sn-glycero-3-phosphocholine + H2O <=> 1-Organyl-2-lyso-sn-glycero-3-phosphocholine + Acetate (R04452)
- ATP + D-Alanine + Poly(ribitol phosphate) <=> AMP + Diphosphate + O-D-Alanyl-poly(ribitol phosphate) (R02718)
- sn-Glycero-3-phosphocholine + Carboxylate <=> 2-Acyl-sn-glycero-3-phosphocholine + H2O (R02744)
- Phosphatidylcholine + H2O <=> 1-Acyl-sn-glycero-3-phosphocholine + Arachidonate (R01317)
- Plasmenylcholine + H2O <=> 1-(1-Alkenyl)-sn-glycero-3-phosphocholine + Fatty acid (R03107)
- 3-beta-D-Galactosyl-sn-glycerol + 2 Fatty acid <=> 1,2-Diacyl-3-beta-D-galactosyl-sn-glycerol + 2 H2O (R04471)
- Diacylglycerol + H2O <=> 1-Acylglycerol + Carboxylate (R05209)
- 1-Alkyl-2-acetyl-sn-glycerol + H2O <=> 1-Alkyl-sn-glycerol + Acetate (R04043)
- Phosphatidylcholine + 2 H2O <=> sn-Glycero-3-phosphocholine + 2 Fatty acid (R01309)
- Phosphatidylcholine + H2O <=> 1-Acyl-sn-glycero-3-phosphocholine + Fatty acid (R01315)
- 1,2-Diacyl-3-beta-D-galactosyl-sn-glycerol + 2 H2O <=> 3-beta-D-Galactosyl-sn-glycerol + 2 Carboxylate (R03467)
- Phosphatidylethanolamine + H2O <=> 1-Acyl-sn-glycero-3-phosphoethanolamine + Fatty acid (R02053)
- 1,2-Diacyl-sn-glycerol + H2O <=> 1-Acylglycerol + Fatty acid (R02687)
- 3-(Acyloxy)acyl group of bacterial toxin + 2 H2O <=> 3-Hydroxyacyl group of bacterial toxin + 2 Fatty acid (R05792)
- O-1-Alk-1-enyl-2-acyl-sn-glycero-3-phosphoethanolamine + H2O <=> 1-(1-Alkenyl)-sn-glycero-3-phosphoethanolamine + Carboxylate (R07379)
- Fumonisin B1 + 2 H2O <=> Aminopentol + 2 Propane-1,2,3-tricarboxylate (R09674)
- 2-Acyl-sn-glycero-3-phosphocholine + H2O <=> sn-Glycero-3-phosphocholine + Fatty acid (R02747)
- O-Acylcarnitine + H2O <=> Fatty acid + L-Carnitine (R01924)
- 5-(3,4-Diacetoxybut-1-ynyl)-2,2'-bithiophene + H2O <=> 5-(3-Hydroxy-4-acetoxybut-1-ynyl)-2,2'-bithiophene + Acetate (R04525)
- D-Alanine + (R)-Lactate + ATP <=> D-Alanyl-(R)-lactate + ADP + Orthophosphate (R09588)
- (R)-3-((R)-3-Hydroxybutanoyloxy)butanoate + H2O <=> 2 (R)-3-Hydroxybutanoate (R00048)
- 2-Acylglycerol + H2O <=> Glycerol + Fatty acid (R01352)

Pathways:
- D-Amino acid metabolism (rn00470)
- Glycerolipid metabolism (rn00561)
- Arachidonic acid metabolism (rn00590)
- Linoleic acid metabolism (rn00591)
- alpha-Linolenic acid metabolism (rn00592)
- Butanoate metabolism (rn00650)
- Metabolic pathways (rn01100)
- Biosynthesis of secondary metabolites (rn01110)

Orthologs:
- triacylglycerol lipase [EC:3.1.1.3] (K01046)
- secretory phospholipase A2 [EC:3.1.1.4] (K01047)
- phospholipase A1/A2 [EC:3.1.1.32 3.1.1.4] (K01058)
- platelet-activating factor acetylhydrolase [EC:3.1.1.47] (K01062)
- D-alanine--poly(phosphoribitol) ligase subunit 1 [EC:6.1.1.13] (K03367)
- lysophospholipase II [EC:3.1.1.5] (K06130)
- hydroxybutyrate-dimer hydrolase [EC:3.1.1.22] (K07518)
- bile salt-stimulated lipase [EC:3.1.1.3 3.1.1.13] (K12298)
- patatin-like phospholipase domain-containing protein 3 [EC:3.1.1.3 2.3.1.-] (K13534)
- cardiolipin-specific phospholipase [EC:3.1.1.-] (K13535)
- abhydrolase domain-containing protein 6 [EC:3.1.1.23] (K13700)
- abhydrolase domain-containing protein 12 [EC:3.1.1.23] (K13704)
- pancreatic triacylglycerol lipase [EC:3.1.1.3] (K14073)
- pancreatic lipase-related protein 1 [EC:3.1.1.3] (K14074)
- pancreatic lipase-related protein 2 [EC:3.1.1.3] (K14075)
- pancreatic lipase-related protein 3 [EC:3.1.1.3] (K14076)
- D-alanine--poly(phosphoribitol) ligase subunit 2 [EC:6.1.1.13] (K14188)
- gastric triacylglycerol lipase [EC:3.1.1.3] (K14452)
- phospholipase B1, membrane-associated [EC:3.1.1.4 3.1.1.5] (K14621)
- TAG lipase / steryl ester hydrolase / phospholipase A2 / LPA acyltransferase [EC:3.1.1.3 3.1.1.13 3.1.1.4 2.3.1.51] (K14674)
- TAG lipase / lysophosphatidylethanolamine acyltransferase [EC:3.1.1.3 2.3.1.-] (K14675)
- lysophospholipid hydrolase [EC:3.1.1.5] (K14676)
- D-alanine---(R)-lactate ligase [EC:6.1.2.1] (K15739)
- cytosolic phospholipase A2 [EC:3.1.1.4] (K16342)
- calcium-independent phospholipase A2 [EC:3.1.1.4] (K16343)
- platelet-activating factor acetylhydrolase IB subunit alpha (K16794)
- platelet-activating factor acetylhydrolase IB subunit beta/gamma [EC:3.1.1.47] (K16795)
- patatin-like phospholipase domain-containing protein 2 [EC:3.1.1.3] (K16816)
- HRAS-like suppressor 3 [EC:3.1.1.32 3.1.1.4] (K16817)
- lipase ATG15 [EC:3.1.1.3] (K17900)
- hepatic triacylglycerol lipase [EC:3.1.1.3] (K22283)
- endothelial lipase [EC:3.1.1.3] (K22284)
